EIF4G1: innate immunity interactions
Curated in InnateDB. Organism: Homo sapiens.

- Complex of 5 interactors (physical association). anti bait coimmunoprecipitation, epithelial cell, embryonic kidney cell line, PMID 27240544
- EIF4E interacts with EIF4G1 (physical association). coimmunoprecipitation, epithelial cell, mammary gland, PMID 16648488; affinity chromatography technology, epithelial cell, mammary gland, PMID 16648488; pull down, PMID 15153109; affinity chromatography technology, PMID 8521827; affinity chromatography technology, epithelial cell, cervical cancer cell line, PMID 16467844; affinity chromatography technology, epithelial cell of lung, lung adenocarcinoma cell line, PMID 17689282; affinity chromatography technology, PMID 16720573; affinity chromatography technology, PMID 10753870; affinity chromatography technology, PMID 16541103; affinity chromatography technology, PMID 10600798; affinity chromatography technology, PMID 22586265; affinity chromatography technology, PMID 18955708
- EIF4G1 interacts with Eif3b (physical association). anti tag coimmunoprecipitation, fibroblast, PMID 16541103
- EIF4G1 interacts with Eif4e (physical association). classical fluorescence spectroscopy, PMID 12054859; anti tag coimmunoprecipitation, kidney cell line, PMID 9878069; affinity chromatography technology, PMID 12149653
- EIF4G1 interacts with Gm20696 (physical association). pull down, PMID 15153109
- EIF4G1 interacts with MKNK1 (physical association). coimmunoprecipitation, kidney cell line, PMID 9878069; anti tag coimmunoprecipitation, kidney cell line, PMID 9878069; affinity chromatography technology, PMID 9878069
- EIF4G1 interacts with Stat3 (physical association). pull down, epithelial cell, embryonic kidney cell line, PMID 24013128
- EIF4G1 physically interacts with TRAF2 (physical interaction). gst pull down, kidney cell line, PMID 15743837; coimmunoprecipitation, epithelial cell, cervical cancer cell line, PMID 15743837; pull down, PMID 15743837; two hybrid, PMID 15743837
- ISG15 interacts with EIF4G1 (physical association). affinity chromatography technology, PMID 16009940; unspecified method, epithelial cell, cervical cancer cell line, PMID 16009940
- Ubiquitination reaction involving EIF4G1 and UBB (ubiquitination reaction). ubiquitinase assay, T cell, T-lymphocyte cell line, PMID 24816145